YJR029W (SGD:S000003790)
Organism: Saccharomyces cerevisiae S288C
Type: Gene Ontology causal activity model

Annotated activities:
- YJR029W has DNA-directed DNA polymerase activity [sequence similarity: PMID 9582191]
- YJR029W has RNA binding [sequence similarity: PMID 9582191]
- YJR029W has RNA nuclease activity [sequence similarity: PMID 9582191]
- YJR029W has RNA-directed DNA polymerase activity [sequence similarity: PMID 9582191]
- YJR029W acts in retrotransposition [sequence similarity: PMID 9582191]
- YJR029W has peptidase activity [sequence similarity: PMID 9582191]
- YJR029W has zinc ion binding [automatically integrated combinatorial: PMID 30358795]
Other statements:
- YJR029W (located in nucleus) [direct assay: PMID 9448009]
- YJR029W (located in retrotransposon nucleocapsid) [sequence similarity: PMID 9582191]